Automatic matches of the figure's words to Homo sapiens gene names (unchecked): GRB2, EGFR, MTOR

Caption: The example of cross-talk pathways for radiation and TKI resistance. Long-term application of TKI could activate PI3K-AKT-MTORpathway. At the same time, under radiation, the c-MET expression and the phosphorylation level of the PI3K-AKT-MTOR pathway were significantly increased, thereby enhancing the activity of the pathway. Therefore, the PI3K-AKT-MTOR pathway is an important alternative means for cell signaling if MAPK pathway is blocked by TKI.
Paper: Research progress on the impact of radiation on TKI resistance mechanisms in NSCLC. Hongqing Zhuang. J Cancer. 2018;9(20):3797-3801. PMC6216000, Figure 1
Pathway figure: Radiation and tyrosine kinase inhibitor resistance
